MNXR157939: Lumped glycosyltransferase reactions group O:42: acetyl-glucosaminyltransferase, galactosyltransferase, rhamnosyltransferase, acetyl-mannosaminyltransferase

Reaction: Periplasmic O antigen group O:42 repeat unit on undecaprenyl diphosphate carrier + 2 UDP + 2 dTDP = UDP-N-acetyl-alpha-D-mannosamine + UDP-alpha-D-galactose + 2 dTDP-beta-L-rhamnose + Undecaprenyl diphospho N-acetyl-glucosamine
Not balanced or not checked.

The same reaction in each source database:
- BiGG GTLOA42 (Lumped glycosyltransferase reactions group O:42: acetyl-glucosaminyltransferase, galactosyltransferase, rhamnosyltransferase, acetyl-mannosaminyltransferase): 2 DTDP C10H13N2O11P2 + 2 UDP C9H11N2O12P2 + Periplasmic O antigen group O:42 repeat unit on undecaprenyl diphosphate carrier = 2 DTDP-L-rhamnose + UDPgalactose + Undecaprenyl diphospho N-acetyl-glucosamine + UDP-N-acetyl-alpha-D-mannosamine
